Curated chemical-gene interactions, Comparative Toxicogenomics Database
Organism: Rattus norvegicus

Effects on cell and tissue processes:
- [acetosulfame affects lipid metabolic process] which results in decreased abundance of the compound, in Feces (PMID 35588986)

Compound: stearyl alcohol (MeSH C009316)
